# Potassium iodide (JP18/USP)
KEGG drug D01016
Also called: Thyroblock (TN)

[Properties]
- Formula: I. K
- Exact mass: 165.8682
- Mol weight: 166.00

[Efficacy]
- Antifungal, Expectorant, Supplement (iodine)

[Classification]
- Anatomical Therapeutic Chemical (ATC) classification > R RESPIRATORY SYSTEM > R05 COUGH AND COLD PREPARATIONS > R05C EXPECTORANTS, EXCL. COMBINATIONS WITH COUGH SUPPRESSANTS > R05CA Expectorants > R05CA02 Potassium iodide
- Anatomical Therapeutic Chemical (ATC) classification > S SENSORY ORGANS > S01 OPHTHALMOLOGICALS > S01X OTHER OPHTHALMOLOGICALS > S01XA Other ophthalmologicals > S01XA04 Potassium iodide
- Anatomical Therapeutic Chemical (ATC) classification > V VARIOUS > V03 ALL OTHER THERAPEUTIC PRODUCTS > V03A ALL OTHER THERAPEUTIC PRODUCTS > V03AB Antidotes > V03AB21 Potassium iodide
- Therapeutic category of drugs in Japan > 3  Agents affecting metabolism > 32  Nutrients, tonics > 322  Mineral preparations > 3221  Iodine compounds
- Classification of Japanese OTC drugs > Agents for dental and stomatological use > 73 Stomatologic and laryngologic remedies (incl. toche without claims for cough and phlegm)
- Risk category of Japanese OTC drugs > Third-class OTC drugs > Inorganic and organic chemicals > Potassium iodide
- Drugs listed in the Japanese Pharmacopoeia > Chemicals

[Comment]
- Same as: C08219
- Therapeutic category: 3221
- ATC code: R05CA02 S01XA04 V03AB21
- Product: D01016<JP>
- Product (mixture): D04470<JP> D04723<JP> D04880<JP> D04956<JP>

[Cross-references]
- CAS: 7681-11-0
- PubChem: 7848079
- NIKKAJI: J43.931B
